Pathway figure: Proposed metabolic pathway of GSE proanthocyanidins by pig gut microbiota
Paper: Phenolic metabolites and substantial microbiome changes in pig feces by ingesting grape seed proanthocyanidins. Ying Yng Choy, et al. Food Funct. ;5(9):2298-2308. PMC4744461, F6

Caption: Proposed metabolic pathway of GSE proanthocyanidins by pig gut microbiota. The detected metabolites in feces is indicated with , and metabolites not detected is indicated with .
